Ortholog: forkhead box protein A3, hepatocyte nuclear factor 3-gamma
KEGG ortholog K08038
Symbol: FOXA3, HNF3G

## Pathways
- Maturity onset diabetes of the young (map04950)

## Functional classification
- KEGG Orthology (KO) > Brite Hierarchies > Protein families: genetic information processing > Transcription factors
- Transcription factors > Eukaryotic type > Helix-turn-helix > Fork head/winged helix tissue-specific regulators

## Genes in model organisms
- Homo sapiens (human): FOXA3
- Mus musculus (house mouse): Foxa3
- Rattus norvegicus (rat): Foxa3
- Danio rerio (zebrafish): foxa3

## References
- Hromas R et al. Drosophila forkhead homologues are expressed in a lineage-restricted manner in human hematopoietic cells. Blood 81:2854-9 (1993) PMID:8499623
- Rodriguez-Antona C et al. Transcriptional regulation of human CYP3A4 basal expression by CCAAT enhancer-binding protein alpha and hepatocyte nuclear factor-3 gamma. Mol Pharmacol 63:1180-9 (2003) doi:10.1124/mol.63.5.1180
